Organism: Myxococcus xanthus (strain DK1622)

Sub-pathway: (S)-malate from isocitrate
Step 2 of 2: Malate synthase, gene mls (MXAN_6441), UniProt P95329, EC 2.3.3.9
  glyoxylate + acetyl-CoA + H2O = (S)-malate + CoA + H(+) [RHEA:18181]
  Location: Cytoplasm

Pathway: glyoxylate cycle (carbohydrate metabolism) in Myxococcus xanthus (strain DK1622).
